Reaction: FADH2 (MNXM1105762) + 2,4,6-trichlorophenol (MNXM4958) + O2 (MNXM735438) = FAD (MNXM1364149) + 2,6-dichlorohydroquinone (MNXM2466) + chloride (MNXM735978) + H2O (WATER)
Not balanced or not checked.

The same reaction in each source database:
- ModelSEED: O2 + H+ + FADH2 + 2,4,6-Trichlorophenol = H2O + FAD + Cl- + 2,6-Dichlorohydroquinone

Names: RXN-10074.c

Source identifiers: ModelSEED rxn20840
MetaNetX MNXR175751
